# whiG regulon

Organism: Streptomyces coelicolor A3(2)
Source: Abasy Atlas

Activated targets (15):
- SCO2552, hypothetical protein: weak evidence
- SCO5819, sporulation transcription factor, WhiH: strong evidence
- sigF (SCO4035), RNA polymerase sigma factor: weak evidence
- SCO5318, polyketide beta-ketoacyl synthase alpha: weak evidence
- whiA (SCO1950): weak evidence
- SCO5314, whiE protein VII: weak evidence
- SCO2933, permease binding-protein component: weak evidence
- SCO5315, polyketide cyclase: weak evidence
- SCO5321, polyketide hydroxylase: weak evidence
- SCO5317, polyketide beta-ketoacyl synthase beta: weak evidence
- SCO5316, acyl carrier protein: weak evidence
- SCO5319, whiE protein II: weak evidence
- SCO5320, whiE protein I: weak evidence
- SCO6029, two-component regulator: strong evidence
- ftsZ (SCO2082): weak evidence

Regulator gene: SCO5621
